Organism: Homo sapiens
Specific function: Acts as a transcriptional activator (PubMed:9722527). Involved in the transcriptional regulation of type 1 receptor for pituitary adenylate cyclase-activating polypeptide.
Domains: zf-C2H2 (PF00096)

Associated metabolites
Pituitary adenylate cyclase-activating polypeptide

Gene Ontology
Biological process: DNA damage response, signal transduction by p53 class mediator resulting in cell cycle arrest; positive regulation of transcription from RNA polymerase II promoter; regulation of transcription from RNA polymerase II promoter; cell cycle arrest; apoptotic process
Cellular component: Golgi apparatus; intracellular membrane-bounded organelle; nuclear body; nucleoplasm
Molecular function: RNA polymerase II core promoter proximal region sequence-specific DNA binding; RNA polymerase II transcription regulatory region sequence-specific DNA binding; DNA-binding transcription repressor activity, RNA polymerase II-specific; DNA binding; DNA-binding transcription activator activity, RNA polymerase II-specific; metal ion binding

References
PMID 14574404, PMID 14702039, PMID 15489334, PMID 17974005, PMID 9722527, PMID 9150364, PMID 9671765, PMID 11313869, PMID 11935319, PMID 18299245, PMID 18622393

Protein: Zinc finger protein PLAGL1 (gene PLAGL1, UniProt Q9UM63, HMDBP14049); also called Lost on transformation 1, Pleiomorphic adenoma-like protein 1, Tumor suppressor ZAC, LOT-1